Organism: Homo sapiens
Modification: phosphorylation

Substrates and sites (the sources may list a subunit or partner of the modifying enzyme):
1. ACIN1: Ser1180 [HPRD, PhosphoSite, SIGNOR, dbPTM, phosphoELM; PMID 18559500, 17287340]
2. LGMN: Ser226 [PhosphoSite, SIGNOR; PMID 28826672]
3. MAPT: Ser214 [PhosphoSite, REACH; PMID 28826672]
4. [this protein]: Ser494 [PhosphoSite]

Enzyme: SRPK2
Protein name: SRSF protein kinase 2